Regulated entity: dehydroepiandrosterone
Type: chemical
Organism: Homo sapiens
Identifier: CHEBI:28689

Curated causal relations that act on it:
- CYP17A1 (Steroid 17-alpha-hydroxylase/17,20 lyase) up-regulates the quantity of dehydroepiandrosterone (chemical) by chemical modification.
  Evidence (PMID 17192295; Homo sapiens, testis, zona fasciculata, zona reticulata): THE MICROSOMAL ENZYME P450c17 catalyzes two reactions: the 17α-hydroxylation of progesterone and pregnenolone and the subsequent cleavage of the C17–20 carbon bond to produce dehydroepiandrosterone (DHEA) and androstenedione. Whereas only 17α-hydroxylase activity is necessary for the production of corticosteroids, both activities of P450c17 are required to synthesize sex hormones.
- 17alpha-hydroxypregnenolone (small molecule) up-regulates the quantity of dehydroepiandrosterone (chemical) as its precursor.
  Evidence (PMID 17192295; Homo sapiens, testis, zona fasciculata, zona reticulata): THE MICROSOMAL ENZYME P450c17 catalyzes two reactions: the 17α-hydroxylation of progesterone and pregnenolone and the subsequent cleavage of the C17–20 carbon bond to produce dehydroepiandrosterone (DHEA) and androstenedione. Whereas only 17α-hydroxylase activity is necessary for the production of corticosteroids, both activities of P450c17 are required to synthesize sex hormones.